MNXR206098: reaction in the MetaNetX namespace

Reaction: 5-methyltetrahydrofolic acid [side 1] = 5-methyltetrahydrofolic acid [side 2]
Mass and charge balanced. Transport between compartments.
Compounds:
- 5-methyltetrahydrofolic acid (MNXM1363962; chebi:15641), C20H25N7O6, charge 0, SMILES CN1C2=C(N=C(N)NC2=O)NCC1CNC1=CC=C(C(=O)N[C@@H](CCC(=O)O)C(=O)O)C=C1

The same reaction in each source database:
- VMH 5MTHFt: 5-Methyltetrahydrofolate [extracellular] => 5-Methyltetrahydrofolate [cytosol]
- VMH 5MTHFtex: 5-Methyltetrahydrofolate [extracellular] => 5-Methyltetrahydrofolate [periplasm]
- VMH MTHFTe: 5-Methyltetrahydrofolate [cytosol] => 5-Methyltetrahydrofolate [extracellular]
- VMH MTHFTepp: 5-Methyltetrahydrofolate [cytosol] => 5-Methyltetrahydrofolate [periplasm]
